MNXR198412: RXN0-1683.ce.maizeexp.D-XYLULOSE_D-XYLULOSE

Reaction: alpha-D-xylulofuranose (MNXM1371293) [side 1] = alpha-D-xylulofuranose (MNXM1371293) [side 2]
Mass and charge balanced. Transport between compartments.
Compounds:
- alpha-D-xylulofuranose (MNXM1371293; chebi:188998), C5H10O5, charge 0, SMILES OC[C@]1(O)OC[C@@H](O)[C@@H]1O

The same reaction in each source database:
- ModelSEED rxn28582 (RXN0-1683.ce.maizeexp.D-XYLULOSE_D-XYLULOSE): D-Lyxulose [outside] = D-Lyxulose [inside]
- ModelSEED rxn38741 (TRANS-RXNBWI-115506.cd.maizeexp.D-XYLULOSE_D-XYLULOSE): D-Lyxulose [inside] = D-Lyxulose [outside]
